MKI67 (antigen identified by monoclonal antibody Ki-67)
Signalling relations curated in SPIKE. Organism: Homo sapiens.

Upstream: ATR regulates (effect not stated) MKI67 by phosphorylation. QIN [Mu 2007, PMID 17478428]
Interacts with: TOP1 (Y2H) [PMID 17145710]; SRC [PMID 17474147]; ABL1 [PMID 17474147]; NIFK [PMID 14659764]; FYN [PMID 17474147]; CBX3 (IP) [PMID 16713569]; KIF15 (Y2H) [PMID 10878014]